Organism: Pseudomonas aeruginosa PAO1
Source: PAMDB

Proteins:
probable enoyl-CoA hydratase/isomerase (PA3591); probable enoyl CoA-hydratase/isomerase (PA3426); Fatty acid oxidation complex subunit alpha (fadB, PA3014); probable enoyl-CoA hydratase/isomerase (PA2841); probable enoyl-CoA hydratase/isomerase (PA1821); probable enoyl-CoA hydratase/isomerase (PA1748); probable enoyl-CoA hydratase/isomerase (PA1629); probable enoyl-CoA hydratase/isomerase (PA1240); probable enoyl-CoA hydratase/isomerase (PA0745); 2,4-dienoyl-CoA reductase FadH2 (fadH2, PA4814); 2,4-dienoyl-CoA reductase [NADPH] (fadH, PA3092); probable enoyl-CoA hydratase/isomerase (PA4980); probable enoyl-CoA hydratase/isomerase (PA4330); probable enoyl-CoA hydratase/isomerase (PA2767); probable enoyl-CoA hydratase/isomerase (PA1021); probable enoyl-CoA hydratase/isomerase (PA0744)

Metabolites:
NADPH; NADP+; H+; H2O

Pathway: unsaturated, even numbered fatty acid β-oxidation (PWY-5138)